Candidate Homo sapiens genes, from OCR of the figure and alias matching: VIM, RYK, GSK3B, APC, CTNNB1
Candidate Mus musculus genes, from OCR of the figure and alias matching: Vim, Ryk, Apc, Ctnnb1

Caption: Schematic representation of Wnt signaling pathway: We hypothesize, externally added vimentin binds to Ryk receptor that activates Wnt signaling pathway by enhancing S675 phosphorylation of β-catenin that increases its accumulation in the nucleus thereby inducing Wnt downstream targets through TCF/LEF factors. In the absence of ligand, β-catenin gets degraded.
Paper: Potential Function of Exogenous Vimentin on the Activation of Wnt Signaling Pathway in Cancer Cells. Arun Satelli, et al. J Cancer. 2016;7(13):1824-1832. PMC5039366, F5
Pathway figure: Potential Function of Exogenous Vimentin on the Activation of Wnt Signaling Pathway in Cancer Cells
